Regulator: GTS1
Species: Saccharomyces cerevisiae S288C
Database: Saccharomyces Genome Database
Regulator gene: YGL181W, Gts1p

Targets (49):
- YAR009C, truncated gag-pol fusion protein: microarray RNA expression level
- YAR010C, gag protein: microarray RNA expression level
- YCL020W, gag protein: microarray RNA expression level
- YDR034C-A, uncharacterized protein: microarray RNA expression level
- YDR098C-A, gag protein: microarray RNA expression level
- YDR098C-B, gag-pol fusion protein: microarray RNA expression level
- CRF1 (YDR223W), Crf1p: chromatin immunoprecipitation-chip
- YDR261C-D, gag-pol fusion protein: microarray RNA expression level
- YDR316W-B, gag-pol fusion protein: microarray RNA expression level
- YDR365W-B, gag-pol fusion protein: microarray RNA expression level
- YFL002W-B, gag protein: microarray RNA expression level
- HXT10 (YFL011W), hexose transporter HXT10: chromatin immunoprecipitation-chip
- OSW7 (YFR039C), Osw7p: chromatin immunoprecipitation-chip
- SAP155 (YFR040W), Sap155p: chromatin immunoprecipitation-chip
- YGR027W-B, gag-pol fusion protein: microarray RNA expression level
- YGR038C-A, gag protein: microarray RNA expression level
- YGR161C-C, gag protein: microarray RNA expression level
- YGR161C-D, gag-pol fusion protein: microarray RNA expression level
- YHL050C, uncharacterized protein: microarray RNA expression level
- YHR214C-C, gag protein: microarray RNA expression level
- YJR028W, gag protein: microarray RNA expression level
- YLR035C-A, gag-pol fusion protein: microarray RNA expression level
- YLR157C-B, gag-pol fusion protein: microarray RNA expression level
- YLR227W-A, gag protein: microarray RNA expression level
- YLR227W-B, gag-pol fusion protein: microarray RNA expression level
- ACO1 (YLR304C), aconitate hydratase ACO1: microarray RNA expression level
- YRF1-4 (YLR466W), Y' element ATP-dependent helicase protein 1 copy 4: microarray RNA expression level
- YML039W, gag-pol fusion protein: microarray RNA expression level
- YML045W, gag-pol fusion protein: microarray RNA expression level
- YML045W-A, gag protein: microarray RNA expression level
- YMR046C, gag protein: microarray RNA expression level
- YMR050C, gag-pol fusion protein: microarray RNA expression level
- HSC82 (YMR186W), Hsp90 family chaperone HSC82: microarray RNA expression level
- YNL054W-B, gag-pol fusion protein: microarray RNA expression level
- SKO1 (YNL167C), Sko1p: chromatin immunoprecipitation-chip
- YNL284C-A, gag protein: microarray RNA expression level
- YNL284C-B, gag-pol fusion protein: microarray RNA expression level
- NOG2 (YNR053C), putative GTPase NOG2: microarray RNA expression level
- NOP12 (YOL041C), rRNA-processing protein NOP12: chromatin immunoprecipitation-chip
- YOL103W-B, gag-pol fusion protein: microarray RNA expression level
- STI1 (YOR027W), Hsp90 cochaperone STI1: microarray RNA expression level
- YOR192C-B, gag-pol fusion protein: microarray RNA expression level
- ALD6 (YPL061W), aldehyde dehydrogenase (NADP(+)) ALD6: microarray RNA expression level
- HSP82 (YPL240C), Hsp90 family chaperone HSP82: microarray RNA expression level
- YPL257W-A, gag protein: microarray RNA expression level
- YPL257W-B, gag-pol fusion protein: microarray RNA expression level
- YPR123C: microarray RNA expression level
- YPR137C-B, gag-pol fusion protein: microarray RNA expression level
- YPR158C-D, gag-pol fusion protein: microarray RNA expression level
